Screening and verifying key genes with poor prognosis in colon cancer through bioinformatics analysis
Screening and verifying key genes with poor prognosis in colon cancer through bioinformatics analysis. Buyuan Dong, et al. Transl Cancer Res. 2020 Nov;9(11):6720-6732. PMC8797306, F2

Re-analysis of 6 selected genes by KEGG pathway enrichment. CCNB1, CDK1, CDC20, CCNA2 were enriched in the G2/M phase. KEGG, Kyoto Encyclopedia of Genes and Genomes.

Candidate Homo sapiens genes, from OCR of the figure and alias matching: ORC2, ORC4, ORC5, E2F4, SMAD4, CDK2, SKP2, CDK7, DBF4, CDC25A, BUB3, SMC3, APC
